Drug: Venlafaxine (INN)
KEGG drug D08670
Also called: Efectin (TN)

Properties:
Formula: C17H27NO2
Exact mass: 277.2042
Mol weight: 277.4018

Efficacy:
Antidepressant, Serotonin-noradrenaline reuptake inhibitor (SNRI)

Targets:
SLC6A4 (HTT)
SLC6A2 (NAT1)

Pathways of the targets:
Synaptic vesicle cycle (hsa04721)
Serotonergic synapse (hsa04726)

Metabolism:
Enzyme: CYP2D6; CYP3A4

Class:
Neuropsychiatric agent
DG01658  Serotonin and norepinephrine reuptake inhibitor (SNRI)
Metabolizing enzyme substrate
DG01644  CYP2D6 substrate
DG01633  CYP3A/CYP3A4 substrate
DG02913  CYP3A4 substrate

Classification:
Anatomical Therapeutic Chemical (ATC) classification > N NERVOUS SYSTEM > N06 PSYCHOANALEPTICS > N06A ANTIDEPRESSANTS > N06AX Other antidepressants > N06AX16 Venlafaxine
Drug groups > Neuropsychiatric agent > DG01658  Serotonin and norepinephrine reuptake inhibitor (SNRI) > DG00959  Venlafaxine
Drug groups > Metabolizing enzyme substrate > DG01644  CYP2D6 substrate > DG00959  Venlafaxine
Drug groups > Metabolizing enzyme substrate > DG01633  CYP3A/CYP3A4 substrate > DG02913  CYP3A4 substrate > DG00959  Venlafaxine
Target-based classification of drugs > Transporters > Solute carrier family > SLC6 > SLC6A2 (NAT1)
Target-based classification of drugs > Transporters > Solute carrier family > SLC6 > SLC6A4 (HTT)
Drug metabolizing enzymes and transporters [br08309.html] > Drug metabolizing enzymes

Comment:
serotonin norepinephrine reuptake inhibitor (SNRI)
Same as: C07187
ATC code: N06AX16
Chemical structure group: DG00959
Product (DG00959): D00821<JP/US> D12403<US>

Cross-references:
CAS: 93413-69-5
PubChem: 96025353
ChEBI: 9943
LigandBox: D08670
